L-lysine biosynthesis via DAP pathway in Xanthomonas oryzae pv. oryzae (strain MAFF 311018)

Class: Amino-acid biosynthesis

Sub-pathway: LL-2,6-diaminopimelate from (S)-tetrahydrodipicolinate (succinylase route)
Step 3 of 3: Succinyl-diaminopimelate desuccinylase, gene dapE (XOO1880), UniProt Q2P492, EC 3.5.1.18
  N-succinyl-(2S,6S)-2,6-diaminopimelate + H2O = (2S,6S)-2,6-diaminopimelate + succinate [RHEA:22608]
  Cofactors: Zn(2+), Co(2+)
  Function: Catalyzes the hydrolysis of N-succinyl-L,L-diaminopimelic acid (SDAP), forming succinate and LL-2,6-diaminopimelate (DAP), an intermediate involved in the bacterial biosynthesis of lysine and meso-diaminopimelic acid, an essential component of bacterial cell walls.
  Evidence for the pathway: by sequence model

Sub-pathway: DL-2,6-diaminopimelate from LL-2,6-diaminopimelate
Step 1 of 1: Diaminopimelate epimerase, gene dapF (XOO3767), UniProt Q2NYV5, EC 5.1.1.7
  (2S,6S)-2,6-diaminopimelate = meso-2,6-diaminopimelate [RHEA:15393]
  Location: Cytoplasm
  Evidence for the pathway: by sequence model
